Organism: Polytolypa hystricis (strain UAMH7299)

Member: Triterpene cyclase polA, gene polA, UniProt A0A2B7YDW3, EC 5.4.99.-
  (S)-2,3-epoxysqualene => motiol [RHEA:80215] PMID:36602159
  Evidence for the pathway: experimental (PMID:36602159)
Member: Cytochrome P450 monooxygenase polB, gene polB, UniProt A0A2B7YD52, EC 1.-.-.-
  4beta-carboxyl motiol + reduced [NADPH--hemoprotein reductase] + O2 => 2alpha-hydroxyl, 4beta-carboxyl motiol + oxidized [NADPH--hemoprotein reductase] + H2O + H(+) [RHEA:80223] PMID:36602159
  2-deoxypolytolypin + reduced [NADPH--hemoprotein reductase] + O2 => polytolypin + oxidized [NADPH--hemoprotein reductase] + H2O + H(+) [RHEA:80235] PMID:36602159
  Cofactors: heme
  Location: Membrane; Single-pass membrane protein
  Evidence for the pathway: experimental (PMID:36602159)
Member: Cytochrome P450 monooxygenase polC, gene polC, UniProt A0A2B7YFS5, EC 1.-.-.-
  motiol + 3 reduced [NADPH--hemoprotein reductase] + 3 O2 => 4beta-carboxyl motiol + 3 oxidized [NADPH--hemoprotein reductase] + 4 H2O + 4 H(+) [RHEA:80219] PMID:36602159
  Cofactors: heme
  Location: Membrane; Single-pass membrane protein
  Evidence for the pathway: experimental (PMID:36602159)
Member: Cytochrome P450 monooxygenase polE, gene polE, UniProt A0A2B7YEF7, EC 1.-.-.-
  2alpha-hydroxyl, 4beta-carboxyl motiol + 4 reduced [NADPH--hemoprotein reductase] + 4 O2 => polytolypin + 4 oxidized [NADPH--hemoprotein reductase] + 5 H2O + 5 H(+) [RHEA:80227] PMID:36602159
  4beta-carboxyl motiol + 4 reduced [NADPH--hemoprotein reductase] + 4 O2 => 2-deoxypolytolypin + 4 oxidized [NADPH--hemoprotein reductase] + 5 H2O + 5 H(+) [RHEA:80231] PMID:36602159
  Cofactors: heme
  Location: Membrane; Single-pass membrane protein
  Evidence for the pathway: experimental (PMID:36602159)

Pathway: terpenoid biosynthesis (secondary metabolite biosynthesis) in Polytolypa hystricis (strain UAMH7299).
